MNXR203141: reaction in the MetaNetX namespace

Reaction: 4 reduced [NADPH--hemoprotein reductase] (MNXM1090405) + 4beta-carboxyl motiol (MNXM1411690) + 4 O2 (MNXM735438) = 4 oxidized [NADPH--hemoprotein reductase] (MNXM1090406) + 2-deoxypolytolypin (MNXM1411693) + 5 H2O (WATER)
Not balanced or not checked.

The same reaction in each source database:
- Rhea 80231: 4beta-carboxyl motiol + 4 reduced [NADPH--hemoprotein reductase] + 4 O2 = 2-deoxypolytolypin + 4 oxidized [NADPH--hemoprotein reductase] + 5 H2O + 5 H(+)
